Left side:
- inosine (inside): CHEBI:17596; formula C10H12N4O5, charge 0; SMILES OC[C@H]1O[C@@H](n2cnc3c(O)ncnc32)[C@H](O)[C@@H]1O
- H(+) [hydron] (outside): CHEBI:15378; formula H, charge 1; SMILES [H+]
Right side:
- inosine (outside): CHEBI:17596; formula C10H12N4O5, charge 0; SMILES OC[C@H]1O[C@@H](n2cnc3c(O)ncnc32)[C@H](O)[C@@H]1O
- H(+) [hydron] (inside): CHEBI:15378; formula H, charge 1; SMILES [H+]
Reaction SMILES (left to right): OC[C@H]1O[C@@H](N2C=NC3=C(O)N=CN=C32)[C@H](O)[C@@H]1O.[H+]>>OC[C@H]1O[C@@H](N2C=NC3=C(O)N=CN=C32)[C@H](O)[C@@H]1O.[H+]
Status: approved, transport across a membrane, chemically balanced.

Enzymes curated in Swiss-Prot (22 proteins, 22 organisms):
- Escherichia coli (strain K12): nepI, Purine ribonucleoside efflux pump NepI (P0ADL1; physiological direction left-to-right; experimental; PMID:16040204)
- Escherichia coli (strain K12 / MC4100 / BW2952): nepI, Purine ribonucleoside efflux pump NepI (C4ZXQ4; physiological direction left-to-right; by sequence model)
- Escherichia coli (strain UTI89 / UPEC): nepI, Purine ribonucleoside efflux pump NepI (Q1R4R9; physiological direction left-to-right; by sequence model)
- Escherichia coli O127:H6 (strain E2348/69 / EPEC): nepI, Purine ribonucleoside efflux pump NepI (B7UMD5; physiological direction left-to-right; by sequence model)
- Escherichia coli O157:H7: nepI, Purine ribonucleoside efflux pump NepI (Q8XC49; physiological direction left-to-right; by sequence model)
- Escherichia coli O1:K1 / APEC: nepI, Purine ribonucleoside efflux pump NepI (A1AHK2; physiological direction left-to-right; by sequence model)
- Escherichia coli O6:H1 (strain CFT073 / ATCC 700928 / UPEC): nepI, Purine ribonucleoside efflux pump NepI (Q8FBX9; physiological direction left-to-right; by sequence model)
- Escherichia coli O6:K15:H31 (strain 536 / UPEC): nepI, Purine ribonucleoside efflux pump NepI (Q0TB40; physiological direction left-to-right; by sequence model)
- Salmonella choleraesuis (strain SC-B67): nepI, Purine ribonucleoside efflux pump NepI (P0C566; physiological direction left-to-right; by sequence model)
- Salmonella enteritidis PT4 (strain P125109): nepI, Purine ribonucleoside efflux pump NepI (B5QU11; physiological direction left-to-right; by sequence model)
- Salmonella gallinarum (strain 287/91 / NCTC 13346): nepI, Purine ribonucleoside efflux pump NepI (B5RG43; physiological direction left-to-right; by sequence model)
- Salmonella paratyphi A (strain AKU_12601): nepI, Purine ribonucleoside efflux pump NepI (B5BIG3; physiological direction left-to-right; by sequence model)
- Salmonella paratyphi A (strain ATCC 9150 / SARB42): nepI, Purine ribonucleoside efflux pump NepI (Q5PC58; physiological direction left-to-right; by sequence model)
- Salmonella paratyphi B (strain ATCC BAA-1250 / SPB7): nepI, Purine ribonucleoside efflux pump NepI (A9MWE8; physiological direction left-to-right; by sequence model)
- Salmonella paratyphi C (strain RKS4594): nepI, Purine ribonucleoside efflux pump NepI (C0Q212; physiological direction left-to-right; by sequence model)
- Salmonella typhi: nepI, Purine ribonucleoside efflux pump NepI (Q8XGS2; physiological direction left-to-right; by sequence model)
- Salmonella typhimurium (strain LT2 / SGSC1412 / ATCC 700720): nepI, Purine ribonucleoside efflux pump NepI (Q7CPG0; physiological direction left-to-right; by sequence model)
- Shigella boydii serotype 4 (strain Sb227): nepI, Purine ribonucleoside efflux pump NepI (Q31US4; physiological direction left-to-right; by sequence model)
- Shigella dysenteriae serotype 1 (strain Sd197): nepI, Purine ribonucleoside efflux pump NepI (Q329F4; physiological direction left-to-right; by sequence model)
- Shigella flexneri: nepI, Purine ribonucleoside efflux pump NepI (P0ADL2; physiological direction left-to-right; by sequence model)
- Shigella flexneri serotype 5b (strain 8401): nepI, Purine ribonucleoside efflux pump NepI (Q0SYK8; physiological direction left-to-right; by sequence model)
- Shigella sonnei (strain Ss046): nepI, Purine ribonucleoside efflux pump NepI (Q3YWE6; physiological direction left-to-right; by sequence model)

Literature: PMID:16040204

These participants make up RHEA:29211: inosine(in) + H(+)(out) = inosine(out) + H(+)(in)
Cross-references: EcoCyc RXN0-18; MetaCyc RXN0-18
